EC 3.5.3.1: arginase (BRENDA) (part 5 of 8)
Reaction: L-arginine + H2O = L-ornithine + Urea
Application in Mus musculus: analysis (specific detection of NO production in intact mouse tissue, inhibition of enzyme by N-hydroxy-nor-L-arginine to avoid disturbances) [de Bono 2007]; medicine (overexpression of arginase in the penis contributes to erectile dysfunction) [Bivalacqua 2007]; medicine (arginase gene expression in the lung is linked to asthma both in clinical studies of human patients and in the well-studied mouse model of ovalbumin-induced airway inflammation) [Kenyon 2008]; medicine (bone marrow cell derived arginase I is the predominant source of allergen-induced lung arginase but is not required for allergen-induced inflammation, airway hyperresponsiveness or collagen deposition) [Niese 2009]; medicine (coinhibitory and costimulatory molecules PD-1 and CTLA-4 on the Gr-1+CD11b+ myeloid-derived suppression cells regulate the activity and expression of arginase I. The blockage and silencing of PD-1, CTLA-4 or both PD-1 and CTLA4 molecules can significantly reduce arginase I activity and expression induced with tumor-associated factor. Similar results are also observed while their ligands B7-H1 and/or CD80 are blocked or silenced. CD80 deficiency also decreases the arginase I expression and activity. Antibody blockade or silencing of PD-1, CTLA-4 or both reduces the suppressive potential of PD-1+CTLA-4+ myeloid-derived suppression cells. Blockade of PD-1, CTLA-4 or both also slows tumor growth and improves the survival rate of tumor-bearing mice) [Liu 2009]
Names used in Mus musculus: arginase I [Bivalacqua 2007, Gallardo-Soler 2008, Kenyon 2008, Bratt 2009]; Arg I [Gallardo-Soler 2008]; Arg II [Gallardo-Soler 2008]; arginase II [Gallardo-Soler 2008, Kenyon 2008, Bratt 2009, Bera 2008]; ARG1 [North 2009]; ARG2 [North 2009]; arginase 1 [North 2009]; arginase [Bratt 2009]; mitochondrial arginase [Bera 2008]

Protein in Oncorhynchus mykiss: LOC110498289 (A0A060YSI8), A0A1P8DAM2, A0A1P8DAN3, ARG01 (I7KJN7) [Benedicenti 2017]
Expression in Oncorhynchus mykiss: down-regulated (arginase type I is down regulated during parasite infections) [Benedicenti 2017]; up-regulated (arginase type I is induced by proinflammatory stimuli) [Benedicenti 2017]
Source tissue in Oncorhynchus mykiss: adipose tissue (tissues grouped based on their expression as follows, from lowest to highest: 1. intestine; 2. adipose tissue, spleen, blood, head kidney, scales and tail fin; 3. adipose fin, brain, heart, gonad, muscle and thymus; 4. skin; 5. gills and liver; 6. posterior kidney) [Benedicenti 2017]; adipose tissue (tissues grouped based on their expression as follows, from lowest to highest: 1. liver; 2. intestine and tail fin; 3. adipose tissue, spleen, gills and scales; 4. adipose fin, skin, blood, posterior kidney, gonad, head kidney and thymus; 5. heart; 6. brain and muscle) [Benedicenti 2017]; adipose tissue (tissues grouped based on their expression as follows, from lowest to highest: 1. liver; 2. tail fin; 3. adipose tissue, intestine, posterior kidney, head kidney, heart and skin; 4. blood, gonad, scales, gills, spleen, brain, thymus; 5. adipose fin and muscle) [Benedicenti 2017]; adipose tissue (tissues grouped based on their expression as follows, from lowest to highest: 1. tail fin, intestine and scales; 2. adipose tissue, spleen and head kidney; 3. adipose fin and posterior kidney; 4. blood, muscle and thymus; 5. gills; 6. brain, skin, heart, gonad and liver) [Benedicenti 2017]; blood (tissues grouped based on their expression as follows, from lowest to highest: 1. intestine; 2. adipose tissue, spleen, blood, head kidney, scales and tail fin; 3. adipose fin, brain, heart, gonad, muscle and thymus; 4. skin; 5. gills and liver; 6. posterior kidney) [Benedicenti 2017]; blood (tissues grouped based on their expression as follows, from lowest to highest: 1. liver; 2. intestine and tail fin; 3. adipose tissue, spleen, gills and scales; 4. adipose fin, skin, blood, posterior kidney, gonad, head kidney and thymus; 5. heart; 6. brain and muscle) [Benedicenti 2017]; blood (tissues grouped based on their expression as follows, from lowest to highest: 1. liver; 2. tail fin; 3. adipose tissue, intestine, posterior kidney, head kidney, heart and skin; 4. blood, gonad, scales, gills, spleen, brain, thymus; 5. adipose fin and muscle) [Benedicenti 2017]; blood (tissues grouped based on their expression as follows, from lowest to highest: 1. tail fin, intestine and scales; 2. adipose tissue, spleen and head kidney; 3. adipose fin and posterior kidney; 4. blood, muscle and thymus; 5. gills; 6. brain, skin, heart, gonad and liver) [Benedicenti 2017]; brain (tissues grouped based on their expression as follows, from lowest to highest: 1. intestine; 2. adipose tissue, spleen, blood, head kidney, scales and tail fin; 3. adipose fin, brain, heart, gonad, muscle and thymus; 4. skin; 5. gills and liver; 6. posterior kidney) [Benedicenti 2017]
Source tissue in Oncorhynchus mykiss: brain (tissues grouped based on their expression as follows, from lowest to highest: 1. liver; 2. intestine and tail fin; 3. adipose tissue, spleen, gills and scales; 4. adipose fin, skin, blood, posterior kidney, gonad, head kidney and thymus; 5. heart; 6. brain and muscle) [Benedicenti 2017]; brain (tissues grouped based on their expression as follows, from lowest to highest: 1. liver; 2. tail fin; 3. adipose tissue, intestine, posterior kidney, head kidney, heart and skin; 4. blood, gonad, scales, gills, spleen, brain, thymus; 5. adipose fin and muscle) [Benedicenti 2017]; brain (tissues grouped based on their expression as follows, from lowest to highest: 1. tail fin, intestine and scales; 2. adipose tissue, spleen and head kidney; 3. adipose fin and posterior kidney; 4. blood, muscle and thymus; 5. gills; 6. brain, skin, heart, gonad and liver) [Benedicenti 2017]; fin (tissues grouped based on their expression as follows, from lowest to highest: 1. intestine; 2. adipose tissue, spleen, blood, head kidney, scales and tail fin; 3. adipose fin, brain, heart, gonad, muscle and thymus; 4. skin; 5. gills and liver; 6. posterior kidney) [Benedicenti 2017]; fin (tissues grouped based on their expression as follows, from lowest to highest: 1. liver; 2. intestine and tail fin; 3. adipose tissue, spleen, gills and scales; 4. adipose fin, skin, blood, posterior kidney, gonad, head kidney and thymus; 5. heart; 6. brain and muscle) [Benedicenti 2017]; fin (tissues grouped based on their expression as follows, from lowest to highest: 1. liver; 2. tail fin; 3. adipose tissue, intestine, posterior kidney, head kidney, heart and skin; 4. blood, gonad, scales, gills, spleen, brain, thymus; 5. adipose fin and muscle) [Benedicenti 2017]; fin (tissues grouped based on their expression as follows, from lowest to highest: 1. tail fin, intestine and scales; 2. adipose tissue, spleen and head kidney; 3. adipose fin and posterior kidney; 4. blood, muscle and thymus; 5. gills; 6. brain, skin, heart, gonad and liver) [Benedicenti 2017]; gill (tissues grouped based on their expression as follows, from lowest to highest: 1. intestine; 2. adipose tissue, spleen, blood, head kidney, scales and tail fin; 3. adipose fin, brain, heart, gonad, muscle and thymus; 4. skin; 5. gills and liver; 6. posterior kidney) [Benedicenti 2017]; gill (tissues grouped based on their expression as follows, from lowest to highest: 1. liver; 2. intestine and tail fin; 3. adipose tissue, spleen, gills and scales; 4. adipose fin, skin, blood, posterior kidney, gonad, head kidney and thymus; 5. heart; 6. brain and muscle) [Benedicenti 2017]
Source tissue in Oncorhynchus mykiss: gill (tissues grouped based on their expression as follows, from lowest to highest: 1. liver; 2. tail fin; 3. adipose tissue, intestine, posterior kidney, head kidney, heart and skin; 4. blood, gonad, scales, gills, spleen, brain, thymus; 5. adipose fin and muscle) [Benedicenti 2017]; gill (tissues grouped based on their expression as follows, from lowest to highest: 1. tail fin, intestine and scales; 2. adipose tissue, spleen and head kidney; 3. adipose fin and posterior kidney; 4. blood, muscle and thymus; 5. gills; 6. brain, skin, heart, gonad and liver) [Benedicenti 2017]; gonad (tissues grouped based on their expression as follows, from lowest to highest: 1. intestine; 2. adipose tissue, spleen, blood, head kidney, scales and tail fin; 3. adipose fin, brain, heart, gonad, muscle and thymus; 4. skin; 5. gills and liver; 6. posterior kidney) [Benedicenti 2017]; gonad (tissues grouped based on their expression as follows, from lowest to highest: 1. liver; 2. intestine and tail fin; 3. adipose tissue, spleen, gills and scales; 4. adipose fin, skin, blood, posterior kidney, gonad, head kidney and thymus; 5. heart; 6. brain and muscle) [Benedicenti 2017]; gonad (tissues grouped based on their expression as follows, from lowest to highest: 1. tail fin, intestine and scales; 2. adipose tissue, spleen and head kidney; 3. adipose fin and posterior kidney; 4. blood, muscle and thymus; 5. gills; 6. brain, skin, heart, gonad and liver) [Benedicenti 2017]; head kidney (tissues grouped based on their expression as follows, from lowest to highest: 1. intestine; 2. adipose tissue, spleen, blood, head kidney, scales and tail fin; 3. adipose fin, brain, heart, gonad, muscle and thymus; 4. skin; 5. gills and liver; 6. posterior kidney) [Benedicenti 2017]; head kidney (tissues grouped based on their expression as follows, from lowest to highest: 1. liver; 2. tail fin; 3. adipose tissue, intestine, posterior kidney, head kidney, heart and skin; 4. blood, gonad, scales, gills, spleen, brain, thymus; 5. adipose fin and muscle) [Benedicenti 2017]; head kidney (tissues grouped based on their expression as follows, from lowest to highest: 1. tail fin, intestine and scales; 2. adipose tissue, spleen and head kidney; 3. adipose fin and posterior kidney; 4. blood, muscle and thymus; 5. gills; 6. brain, skin, heart, gonad and liver) [Benedicenti 2017]; heart (tissues grouped based on their expression as follows, from lowest to highest: 1. intestine; 2. adipose tissue, spleen, blood, head kidney, scales and tail fin; 3. adipose fin, brain, heart, gonad, muscle and thymus; 4. skin; 5. gills and liver; 6. posterior kidney) [Benedicenti 2017]
Source tissue in Oncorhynchus mykiss: heart (tissues grouped based on their expression as follows, from lowest to highest: 1. liver; 2. intestine and tail fin; 3. adipose tissue, spleen, gills and scales; 4. adipose fin, skin, blood, posterior kidney, gonad, head kidney and thymus; 5. heart; 6. brain and muscle) [Benedicenti 2017]; heart (tissues grouped based on their expression as follows, from lowest to highest: 1. liver; 2. tail fin; 3. adipose tissue, intestine, posterior kidney, head kidney, heart and skin; 4. blood, gonad, scales, gills, spleen, brain, thymus; 5. adipose fin and muscle) [Benedicenti 2017]; heart (tissues grouped based on their expression as follows, from lowest to highest: 1. tail fin, intestine and scales; 2. adipose tissue, spleen and head kidney; 3. adipose fin and posterior kidney; 4. blood, muscle and thymus; 5. gills; 6. brain, skin, heart, gonad and liver) [Benedicenti 2017]; intestine (tissues grouped based on their expression as follows, from lowest to highest: 1. intestine; 2. adipose tissue, spleen, blood, head kidney, scales and tail fin; 3. adipose fin, brain, heart, gonad, muscle and thymus; 4. skin; 5. gills and liver; 6. posterior kidney) [Benedicenti 2017]; intestine (tissues grouped based on their expression as follows, from lowest to highest: 1. liver; 2. intestine and tail fin; 3. adipose tissue, spleen, gills and scales; 4. adipose fin, skin, blood, posterior kidney, gonad, head kidney and thymus; 5. heart; 6. brain and muscle) [Benedicenti 2017]; intestine (tissues grouped based on their expression as follows, from lowest to highest: 1. liver; 2. tail fin; 3. adipose tissue, intestine, posterior kidney, head kidney, heart and skin; 4. blood, gonad, scales, gills, spleen, brain, thymus; 5. adipose fin and muscle) [Benedicenti 2017]; intestine (tissues grouped based on their expression as follows, from lowest to highest: 1. tail fin, intestine and scales; 2. adipose tissue, spleen and head kidney; 3. adipose fin and posterior kidney; 4. blood, muscle and thymus; 5. gills; 6. brain, skin, heart, gonad and liver) [Benedicenti 2017]; kidney (tissues grouped based on their expression as follows, from lowest to highest: 1. intestine; 2. adipose tissue, spleen, blood, head kidney, scales and tail fin; 3. adipose fin, brain, heart, gonad, muscle and thymus; 4. skin; 5. gills and liver; 6. posterior kidney. Arginase 1a is often higher than arginase 1b, with highest expression seen in the posterior kidney) [Benedicenti 2017]
Source tissue in Oncorhynchus mykiss: kidney (tissues grouped based on their expression as follows, from lowest to highest: 1. liver; 2. intestine and tail fin; 3. adipose tissue, spleen, gills and scales; 4. adipose fin, skin, blood, posterior kidney, gonad, head kidney and thymus; 5. heart; 6. brain and muscle) [Benedicenti 2017]; kidney (tissues grouped based on their expression as follows, from lowest to highest: 1. liver; 2. tail fin; 3. adipose tissue, intestine, posterior kidney, head kidney, heart and skin; 4. blood, gonad, scales, gills, spleen, brain, thymus; 5. adipose fin and muscle) [Benedicenti 2017]; kidney (tissues grouped based on their expression as follows, from lowest to highest: 1. tail fin, intestine and scales; 2. adipose tissue, spleen and head kidney; 3. adipose fin and posterior kidney; 4. blood, muscle and thymus; 5. gills; 6. brain, skin, heart, gonad and liver) [Benedicenti 2017]; liver (tissues grouped based on their expression as follows, from lowest to highest: 1. intestine; 2. adipose tissue, spleen, blood, head kidney, scales and tail fin; 3. adipose fin, brain, heart, gonad, muscle and thymus; 4. skin; 5. gills and liver; 6. posterior kidney) [Benedicenti 2017]; liver (tissues grouped based on their expression as follows, from lowest to highest: 1. liver; 2. intestine and tail fin; 3. adipose tissue, spleen, gills and scales; 4. adipose fin, skin, blood, posterior kidney, gonad, head kidney and thymus; 5. heart; 6. brain and muscle) [Benedicenti 2017]; liver (tissues grouped based on their expression as follows, from lowest to highest: 1. liver; 2. tail fin; 3. adipose tissue, intestine, posterior kidney, head kidney, heart and skin; 4. blood, gonad, scales, gills, spleen, brain, thymus; 5. adipose fin and muscle) [Benedicenti 2017]; liver (tissues grouped based on their expression as follows, from lowest to highest: 1. tail fin, intestine and scales; 2. adipose tissue, spleen and head kidney; 3. adipose fin and posterior kidney; 4. blood, muscle and thymus; 5. gills; 6. brain, skin, heart, gonad and liver) [Benedicenti 2017]; muscle (tissues grouped based on their expression as follows, from lowest to highest: 1. intestine; 2. adipose tissue, spleen, blood, head kidney, scales and tail fin; 3. adipose fin, brain, heart, gonad, muscle and thymus; 4. skin; 5. gills and liver; 6. posterior kidney) [Benedicenti 2017]; muscle (tissues grouped based on their expression as follows, from lowest to highest: 1. liver; 2. intestine and tail fin; 3. adipose tissue, spleen, gills and scales; 4. adipose fin, skin, blood, posterior kidney, gonad, head kidney and thymus; 5. heart; 6. brain and muscle) [Benedicenti 2017]
Source tissue in Oncorhynchus mykiss: muscle (tissues grouped based on their expression as follows, from lowest to highest: 1. liver; 2. tail fin; 3. adipose tissue, intestine, posterior kidney, head kidney, heart and skin; 4. blood, gonad, scales, gills, spleen, brain, thymus; 5. adipose fin and muscle) [Benedicenti 2017]; muscle (tissues grouped based on their expression as follows, from lowest to highest: 1. tail fin, intestine and scales; 2. adipose tissue, spleen and head kidney; 3. adipose fin and posterior kidney; 4. blood, muscle and thymus; 5. gills; 6. brain, skin, heart, gonad and liver) [Benedicenti 2017]; skin (tissues grouped based on their expression as follows, from lowest to highest: 1. intestine; 2. adipose tissue, spleen, blood, head kidney, scales and tail fin; 3. adipose fin, brain, heart, gonad, muscle and thymus; 4. skin; 5. gills and liver; 6. posterior kidney) [Benedicenti 2017]; skin (tissues grouped based on their expression as follows, from lowest to highest: 1. liver; 2. intestine and tail fin; 3. adipose tissue, spleen, gills and scales; 4. adipose fin, skin, blood, posterior kidney, gonad, head kidney and thymus; 5. heart; 6. brain and muscle) [Benedicenti 2017]; skin (tissues grouped based on their expression as follows, from lowest to highest: 1. liver; 2. tail fin; 3. adipose tissue, intestine, posterior kidney, head kidney, heart and skin; 4. blood, gonad, scales, gills, spleen, brain, thymus; 5. adipose fin and muscle) [Benedicenti 2017]; skin (tissues grouped based on their expression as follows, from lowest to highest: 1. tail fin, intestine and scales; 2. adipose tissue, spleen and head kidney; 3. adipose fin and posterior kidney; 4. blood, muscle and thymus; 5. gills; 6. brain, skin, heart, gonad and liver) [Benedicenti 2017]; spleen (tissues grouped based on their expression as follows, from lowest to highest: 1. intestine; 2. adipose tissue, spleen, blood, head kidney, scales and tail fin; 3. adipose fin, brain, heart, gonad, muscle and thymus; 4. skin; 5. gills and liver; 6. posterior kidney) [Benedicenti 2017]; spleen (tissues grouped based on their expression as follows, from lowest to highest: 1. liver; 2. intestine and tail fin; 3. adipose tissue, spleen, gills and scales; 4. adipose fin, skin, blood, posterior kidney, gonad, head kidney and thymus; 5. heart; 6. brain and muscle) [Benedicenti 2017]; spleen (tissues grouped based on their expression as follows, from lowest to highest: 1. liver; 2. tail fin; 3. adipose tissue, intestine, posterior kidney, head kidney, heart and skin; 4. blood, gonad, scales, gills, spleen, brain, thymus; 5. adipose fin and muscle) [Benedicenti 2017]
Source tissue in Oncorhynchus mykiss: spleen (tissues grouped based on their expression as follows, from lowest to highest: 1. tail fin, intestine and scales; 2. adipose tissue, spleen and head kidney; 3. adipose fin and posterior kidney; 4. blood, muscle and thymus; 5. gills; 6. brain, skin, heart, gonad and liver) [Benedicenti 2017]; tail fin (tissues grouped based on their expression as follows, from lowest to highest: 1. intestine; 2. adipose tissue, spleen, blood, head kidney, scales and tail fin; 3. adipose fin, brain, heart, gonad, muscle and thymus; 4. skin; 5. gills and liver; 6. posterior kidney) [Benedicenti 2017]; thymus (tissues grouped based on their expression as follows, from lowest to highest: 1. intestine; 2. adipose tissue, spleen, blood, head kidney, scales and tail fin; 3. adipose fin, brain, heart, gonad, muscle and thymus; 4. skin; 5. gills and liver; 6. posterior kidney) [Benedicenti 2017]; thymus (tissues grouped based on their expression as follows, from lowest to highest: 1. liver; 2. intestine and tail fin; 3. adipose tissue, spleen, gills and scales; 4. adipose fin, skin, blood, posterior kidney, gonad, head kidney and thymus; 5. heart; 6. brain and muscle) [Benedicenti 2017]; thymus (tissues grouped based on their expression as follows, from lowest to highest: 1. liver; 2. tail fin; 3. adipose tissue, intestine, posterior kidney, head kidney, heart and skin; 4. blood, gonad, scales, gills, spleen, brain, thymus; 5. adipose fin and muscle) [Benedicenti 2017]; thymus (tissues grouped based on their expression as follows, from lowest to highest: 1. tail fin, intestine and scales; 2. adipose tissue, spleen and head kidney; 3. adipose fin and posterior kidney; 4. blood, muscle and thymus; 5. gills; 6. brain, skin, heart, gonad and liver) [Benedicenti 2017]
Names used in Oncorhynchus mykiss: arginase 1a [Benedicenti 2017]; arginase 1b [Benedicenti 2017]; arginase 2a [Benedicenti 2017]; arginase 2b [Benedicenti 2017]

Protein in [Bacillus] caldovelox: studied in [Bewley 1999, Bewley 1996, Patchett 1991]; rocF (P53608) [Garcia 2015]
Natural substrates and products in [Bacillus] caldovelox: L-arginine + H2O -> L-ornithine + urea [Garcia 2015]
Substrates and products in [Bacillus] caldovelox: L-arginine + H2O -> L-ornithine + urea [Bewley 1999, Bewley 1996, Patchett 1991]
Metals and ions in [Bacillus] caldovelox: Mn2+ (activating) [Patchett 1991]; Mn2+ (binds one Mn atom per subunit) [Patchett 1991]; Mn2+ (all recombinant variants are active even in the absence of added Mn2+ but express about2.5-fold increased activity in the presence of 2 mM Mn2+. After extensive dialysis against 25 mM EDTA, they became totally dependent on added Mn2+ for catalytic activity. The manganese-reactivation of all fully inactivated species followed hyperbolic kinetics) [Garcia 2015]
Activators (+) in [Bacillus] caldovelox: L-arginine (the enzyme is kinetically cooperative and the commonly detected hyperbolic behavior results from binding of L-arginine as a typical allosteric activator) [Garcia 2015]
Inhibitors (-) in [Bacillus] caldovelox: 2-oxoarginine [Patchett 1991]; agmatine [Patchett 1991]; Creatine [Patchett 1991]; D-arginine [Patchett 1991]; Guanidinoacetic acid [Patchett 1991]; L-2-amino-3-guanidinopropionic acid [Patchett 1991]; L-argininic acid [Patchett 1991]; L-canavanine [Patchett 1991]; L-cysteine [Patchett 1991]; L-homoarginine [Patchett 1991]; L-isoleucine [Patchett 1991]; L-leucine [Patchett 1991]; L-lysine [Patchett 1991]; L-ornithine [Patchett 1991]; L-proline [Patchett 1991]; L-valine [Patchett 1991]
KM in [Bacillus] caldovelox: 3.4 mM for L-Arg [Patchett 1991]; 3.4 mM for L-arginine (pH 9.5, 55°C, wild-type enzyme) [Garcia 2015]; 5 mM for L-arginine (pH 9.5, 55°C, mutant enzyme E278A) [Garcia 2015]; 6.3 mM for L-arginine (pH 9.5, 55°C, mutant enzyme E256A) [Garcia 2015]; 6.5 mM for L-arginine (pH 9.5, 55°C, mutant enzyme D199N) [Garcia 2015]; 7.2 mM for L-arginine (pH 9.5, 55°C, mutant enzyme E256A/E278A) [Garcia 2015]; 9.1 mM for L-arginine (pH 9.5, 55°C, mutant enzyme E256Q) [Garcia 2015]; 9.8 mM for L-arginine (pH 9.5, 55°C, mutant enzyme D199A) [Garcia 2015]
kcat in [Bacillus] caldovelox: 300 s-1 for L-arginine (pH 9.5, 55°C, mutant enzyme E256A) [Garcia 2015]; 300 s-1 for L-arginine (pH 9.5, 55°C, mutant enzyme E256A/E278A) [Garcia 2015]; 400 s-1 for L-arginine (pH 9.5, 55°C, mutant enzyme D199N) [Garcia 2015]; 400 s-1 for L-arginine (pH 9.5, 55°C, mutant enzyme E256Q) [Garcia 2015]; 500 s-1 for L-arginine (pH 9.5, 55°C, mutant enzyme D199A) [Garcia 2015]; 700 s-1 for L-arginine (pH 9.5, 55°C, wild-type enzyme) [Garcia 2015]; 750 s-1 for L-arginine (pH 9.5, 55°C, mutant enzyme E278A) [Garcia 2015]
kcat/KM in [Bacillus] caldovelox: 44 mM-1 s-1 for L-arginine (pH 9.5, 55°C, mutant enzyme E256Q) [Garcia 2015]; 47.8 mM-1 s-1 for L-arginine (pH 9.5, 55°C, mutant enzyme E256A) [Garcia 2015]; 51.1 mM-1 s-1 for L-arginine (pH 9.5, 55°C, mutant enzyme D199A) [Garcia 2015]; 61.6 mM-1 s-1 for L-arginine (pH 9.5, 55°C, mutant enzyme D199N) [Garcia 2015]; 206.8 mM-1 s-1 for L-arginine (pH 9.5, 55°C, wild-type enzyme) [Garcia 2015]
Variants in [Bacillus] caldovelox: D199A (in contrast with the Michaelis-Menten kinetics exhibited by the wild-type enzyme, the mutant enzyme exhibits positive cooperativity with respect to L-arginine. Mutation has no effect on the hexameric structure of the enzyme) [Garcia 2015]; D199N (in contrast with the Michaelis-Menten kinetics exhibited by the wild-type enzyme, the mutant enzyme exhibits positive cooperativity with respect to L-arginine. Mutation has no effect on the hexameric structure of the enzyme) [Garcia 2015]; E256A (in contrast with the Michaelis-Menten kinetics exhibited by the wild-type enzyme, the mutant enzyme exhibits positive cooperativity with respect to L-arginine. Mutation has no effect on the hexameric structure of the enzyme) [Garcia 2015]; E256A/E278A (sigmoidal kinetics) [Garcia 2015]; E256Q (in contrast with the Michaelis-Menten kinetics exhibited by the wild-type enzyme, the mutant enzyme exhibits positive cooperativity with respect to L-arginine. Mutation has no effect on the hexameric structure of the enzyme) [Garcia 2015]; E278A (the mutation compromises interactions at the trimer/trimer interface and yields trimeric species (MW 100000 Da) exhibiting hyperbolic kinetics that changed to sigmoidal by the additional E256A mutation) [Garcia 2015]
Subunits in [Bacillus] caldovelox: hexamer (6 * 32000, SDS-PAGE) [Garcia 2015]
Molecular weight in [Bacillus] caldovelox: 195000 Da (gel filtration) [Garcia 2015]
pH optimum in [Bacillus] caldovelox: 9 [Patchett 1991]
Temperature optimum in [Bacillus] caldovelox: 60 °C [Patchett 1991]
Crystal structure in [Bacillus] caldovelox: recombinant arginase [Bewley 1996]
Cloning in [Bacillus] caldovelox: expressed in Escherichia coli [Bewley 1996]
Purification in [Bacillus] caldovelox: expressed in Escherichia coli [Bewley 1996]

Protein in Mammalia: overview [Greenberg 1960]; studied in [Jenkinson 1996, Kepka-Lenhart 2008, Wu 2009]
Substrates and products in Mammalia: argininic acid + H2O -> urea + 5-amino-2-hydroxypentanoate [Greenberg 1960]; L-arginine + H2O -> L-ornithine + urea [Greenberg 1960, Kepka-Lenhart 2008]
Metals and ions in Mammalia: Co2+ (activating) [Greenberg 1960]; Mn2+ (activating) [Greenberg 1960]
Inhibitors (-) in Mammalia: Ag+ [Greenberg 1960]; Borate (buffer) [Greenberg 1960]; citrate (buffer) [Greenberg 1960]; Hg2+ [Greenberg 1960]; L-lysine [Greenberg 1960]; L-ornithine [Greenberg 1960]; Zn2+ [Greenberg 1960]
kcat in Mammalia: 2200 s-1 for L-Arg [Greenberg 1960]
Specific activity in Mammalia: principle of assay, assay protocol [Kepka-Lenhart 2008]
Function in Mammalia: physiological function (regulating synthesis of nitric oxide, proline, polyamine) [Wu 2009]
Expression in Mammalia: up-regulated (stimulated by cytokines, inflammatory stimuli, cAMP) [Wu 2009]
Localisation in Mammalia: cytosol (arginase I) [Kepka-Lenhart 2008]; mitochondrion (arginase II) [Kepka-Lenhart 2008]; extracellular [Wu 2009]
Source tissue in Mammalia: kidney (arginase II) [Kepka-Lenhart 2008]; liver (arginase I) [Kepka-Lenhart 2008]; preparation of all and tissue extract [Kepka-Lenhart 2008]; prostate (arginase II) [Kepka-Lenhart 2008]; endothelial cell (type I) [Wu 2009]; enterocyte (type I, postweaning mammals) [Wu 2009]; hepatocyte (type I) [Wu 2009]; intestine (intesintal lumen) [Wu 2009]; macrophage (type I) [Wu 2009]; mammary epithelial cell (type I) [Wu 2009]; type II in mitochondria-containing extrahepatic cells [Wu 2009]; neuronal cell line (type II) [Wu 2009]; plasma [Wu 2009]; wound fluid [Wu 2009]
pH optimum in Mammalia: 7 (with Co2+ and Ni2+) [Greenberg 1960]
pH stability in Mammalia: 6-9 (below pH 6.0 and above 9.0 rapid loss of activity) [Greenberg 1960]
Thermal stability in Mammalia: metal ions protect from heat inactivation [Greenberg 1960]
Stability in Mammalia: unstable at high dilution, ornithine or glycine stabilize [Greenberg 1960]
Storage in Mammalia: 4°C, aqueous solutions, pH 7 [Greenberg 1960]
Names used in Mammalia: arginase [Kepka-Lenhart 2008, Wu 2009]; arginase I [Kepka-Lenhart 2008]; arginase II [Kepka-Lenhart 2008]; L-arginine amidinohydrolase [Kepka-Lenhart 2008]
Organism in Mammalia: overview [Jenkinson 1996]

References:
[Greenberg 1960] Greenberg, D.M. Arginase (1960), The Enzymes, 2nd Ed. (Boyer, P. D. , Lardy, H. , Myrbäck, K. , eds. ), 4, 257-267.
[Bewley 1999] Bewley, M.C.; Jeffrey, P.D.; Patchett, M.L.; Kanyo, Z.F.; Baker, E.N. Crystal structures of Bacillus caldovelox arginase in complex with substrate and inhibitors reveal new insights into activation, inhibition and catalysis in the arginase superfamily (1999), Structure, 7, 435-448.
[Bewley 1996] Bewley, M.C.; Lott, J.S.; Baker, E.N.; Patchett, M.L. The cloning, expression and crystallization of a thermostable arginase (1996), FEBS Lett., 386, 215-218.
[Patchett 1991] Patchett, M.L.; Daniel, R.M.; Morgan, H.W. Characterization of arginase from the extreme thermophile Bacillus caldovelox (1991), Biochim. Biophys. Acta, 1077, 291-298.
[Jenkinson 1996] Jenkinson, C.P.; Grody, W.W.; Cederbaum, S.D. Comparative properties of arginases (1996), Comp. Biochem. Physiol. B, 114, 107-132.
[de Bono 2007] de Bono, J.P.; Warrick, N.; Bendall, J.K.; Channon, K.M.; Alp, N.J. Radiochemical HPLC detection of arginine metabolism: Measurement of nitric oxide synthesis and arginase activity in vascular tissue (2007), Nitric Oxide, 16, 1-9.
[Bivalacqua 2007] Bivalacqua, T.J.; Burnett, A.L.; Hellstrom, W.J.; Champion, H.C. Overexpression of arginase in the aged mouse penis impairs erectile function and decreases eNOS activity: influence of in vivo gene therapy of anti-arginase (2007), Am. J. Physiol. Heart Circ. Physiol., 292, H1340-H1351.
[Gallardo-Soler 2008] Gallardo-Soler, A.; Gomez-Nieto, C.; Campo, M.L.; Marathe, C.; Tontonoz, P.; Castrillo, A.; Corraliza, I. Arginase I induction by modified lipoproteins in macrophages: a peroxisome proliferator-activated receptor-{gamma}/{delta}-mediated effect that links lipid metabolism and immunity (2008), Mol. Endocrinol., 22, 1394-1402.
[North 2009] North, M.L.; Khanna, N.; Marsden, P.A.; Grasemann, H.; Scott, J.A. Functionally Important Role for Arginase 1 in the Airways Hyperresponsiveness of Asthma (2009), Am. J. Physiol. Lung Cell Mol. Physiol., 296, L911-L920.
[Kepka-Lenhart 2008] Kepka-Lenhart, D.; Ash, D.E.; Morris, S.M. Determination of mammalian arginase activity (2008), Methods Enzymol., 440, 221-230.
[Kenyon 2008] Kenyon, N.J.; Bratt, J.M.; Linderholm, A.L.; Last, M.S.; Last, J.A. Arginases I and II in lungs of ovalbumin-sensitized mice exposed to ovalbumin: sources and consequences (2008), Toxicol. Appl. Pharmacol., 230, 269-275.
[Bratt 2009] Bratt, J.M.; Franzi, L.M.; Linderholm, A.L.; Last, M.S.; Kenyon, N.J.; Last, J.A. Arginase enzymes in isolated airways from normal and nitric oxide synthase 2-knockout mice exposed to ovalbumin (2009), Toxicol. Appl. Pharmacol., 234, 273-280.
[Wu 2009] Wu, G.; Bazer, F.W.; Davis, T.A.; Kim, S.W.; Li, P.; Marc Rhoads, J.; Carey Satterfield, M.; Smith, S.B.; Spencer, T.E.; Yin, Y. Arginine metabolism and nutrition in growth, health and disease (2009), Amino Acids, 37, 153-168.
[Bera 2008] Bera, S.; Wallimann, T.; Ray, S.; Ray, M. Enzymes of creatine biosynthesis, arginine and methionine metabolism in normal and malignant cells (2008), FEBS J., 275, 5899-5909.
[Niese 2009] Niese, K.; Collier, A.; Hajek, A.; Cederbaum, S.; OBrien, W.; Wills-Karp, M.; Rothenberg, M.; Zimmermann, N. Bone marrow cell derived arginase I is the major source of allergen-induced lung arginase but is not required for airway hyperresponsiveness, remodeling and lung inflammatory responses in mice (2009), BMC Immunol., 10, 33.
[Liu 2009] Liu, Y.; Yu, Y.; Yang, S.; Zeng, B.; Zhang, Z.; Jiao, G.; Zhang, Y.; Cai, L.; Yang, R. Regulation of arginase i activity and expression by both PD-1 and CTLA-4 on the myeloid-derived suppressor cells (2009), Cancer Immunol. Immunother., 58, 687-697.
[Garcia 2015] Garcia, D.; Uribe, E.; Salgado, M.; Martinez, M.P.; Carvajal, N. Mutagenic and kinetic support for an allosteric site in arginase from the extreme thermophile Bacillus caldovelox, which allows activation by arginine (2015), Biochimie, 108, 8-12 .
[Benedicenti 2017] Benedicenti, O.; Wang, T.; Wangkahart, E.; Milne, D.J.; Holland, J.W.; Collins, C.; Secombes, C.J. Characterisation of arginase paralogues in salmonids and their modulation by immune stimulation/ infection (2017), Fish Shellfish Immunol., 61, 138-151 .